Poxviridae trimeric virion coat protein rifampicin res
KEGG ortholog K27046
